EFT2 (SGD:S000002793)
GO-CAM causal activity model. Organism: Saccharomyces cerevisiae S288C.

Activities:
1. translation elongation factor activity, enabled by EFT2 [author statement supported by traceable reference: PMID 9841679]
   occurs in: cytosol [PMID 26928762]
   part of: translational elongation [PMID 16950777]

Gene products: EFT2